A drug group

[Class]
- Neuropsychiatric agent
- DG01564  Opioid receptor agonist
- DG01563  mu-Opioid receptor agonist
- Analgesic
- DG01984  Opioid analgesics
- Metabolizing enzyme substrate
- DG02924  UGT substrate

Name of this drug group: Hydromorphone
KEGG drug group DG00811

[Members]
- D08047  Hydromorphone (INN)
- D00839  Hydromorphone hydrochloride (JAN/USP)  <JP/US>

[Comment]
- ATC code: N02AA03
